Pathway figure: Main pharmacogenetic biomarkers associated with conventional synthetic disease-modifying antirheumatic drug (csDMARD) treatment
Paper: Biomarkers to Personalize the Treatment of Rheumatoid Arthritis: Focus on Autoantibodies and Pharmacogenetics. Valeria Conti, et al. Biomolecules. 2020 Dec;10(12):1672. PMC7765045, Figure 1
Automatic matches of the figure's words to Homo sapiens gene names (unchecked): SLC19A1, RFC1, MTHFR, DHODH, DHFR, TPMT, ATIC, ITPA, NAT2, ABCG2

Caption: Schematic representation of the main pharmacogenetic biomarkers associated with conventional synthetic disease-modifying antirheumatic drug (csDMARD) treatment. (A) Methetrexate (MTX) is absorbed by reduced folate carrier 1 (RFC1) transporter, encoded by human solute carrier family 19 member 1 (SLC19A1). Patients with RFC1-80AA genotype responded better to MTX than -80AG and -80GG individuals. ATP-binding cassette subfamily B member 1 (ABCB1)-3435CT single nucleotide polymorphism (SNP) may influence the MTX absorption and therapy response. MTX is converted into MTX-polyglutamates (MTX-PGs), which in turn inhibit folate pathway enzymes thymidilate synthase (TS), dihydrofolate reductase (DHFR), and methylene tetrahydrofolate reductase (MTHFR) and increase adenosine release. Individuals carrying -3R allele of the genetic variant in the enhancer region of thymidylate synthase (TYMS; thymidylate synthase enhancer region (TSER)), encoding TS (TYMS-TSER-2R/3R) have higher TYMS mRNA expression than those with -2R and require a higher MTX dosage. MTHFR -677CT and -A1298AC SNPs lead to lower MTHFR enzyme activity. Moreover, MTX response and toxicity may be affected by SNPs in genes involved in adenosine signaling (adenosine monophosphate deaminase 1 (AMPD1)-34C>T, 5-aminoimidazole-4-carboxamide ribonucleotide formyltransferase/inosine monophosphate cyclohydrolase (ATIC)-347C>G, inosine triphosphate pyrophosphatase (ITPA)-94C>A). (B) Leflunomide (LEF) is converted into the active form, teriflunomide, mainly by CYP1A2. CC genotype of CYP1A2-164AC SNP is associated with increased LEF toxicity. Teriflunomide inhibits dihydroorotate dehydrogenase (DHODH; enzyme involved in the biosynthesis of pyrimidines) and nuclear factor of kappa light polypeptide gene enhancer in B cells inhibitor alpha (IκBα) degradation. DHODH-19CC patients respond better than -19AA. The efficacy of LEF is superior in patients with ESR1 rs9340799 AA and ESR1 rs2234693 TT genotypes. (C) Polymorphisms in genes coding for N-acetyltransferase 2 (NAT2) and ATP-binding cassette subfamily G member 2 (ABCG2), involved, respectively, in drug metabolism and elimination, could influence response and safety of sulfasalazine. Patients carrying loss of function (LoF) allele A of the ABCG2 -421CA SNP respond better than carriers of LoF allele of NAT2-341TC, and -282CT is associated with high-risk toxicity. csDMARDs, conventional synthetic disease-modifying antirheumatic drugs; MTX, methetrexate; SLC19A1, human solute carrier family 19 member 1; RFC1, reduced folate carrier 1; P-gp, P-glycoprotein; ABCB1, ATP-binding cassette subfamily B member 1; MTX-PGs, MTX-polyglutamate: TYMS-TSER, thymidylate synthase-thymidylate synthase enhancer region; TS, thymidilate synthase; DHFR, dihydrofolate reductase; MTHFR, methylene tetrahydrofolate reductase; AMPD1, adenosine monophosphate deaminase 1; ATIC, 5-aminoimidazole-4-carboxamide ribonucleotide formyltransferase/inosine monophosphate cyclohydrolase; ITPA, inosine triphosphate pyrophosphatase; DHODH, dihydroorotate dehydrogenase; IκBα, nuclear factor of kappa light polypeptide gene enhancer in B cells inhibitor, alpha; NFκB, nuclear factor kappa-light-chain-enhancer of activated B cells; ESR1, estrogen receptor 1; TPMT, thiopurine methyltransferase; 5-ASA, 5-aminosalicylic acid; TPMT, thiopurine S-methyltransferase; NAT2, N-acetyltransferase 2; ABCG2, ATP-binding cassette subfamily G member 2.
